MNXR169051: reaction in the MetaNetX namespace

Reaction: 2 reduced [adrenodoxin] + (25R)-3beta,26-dihydroxycholest-5-en-7-one + O2 = 2 oxidized [adrenodoxin] + (25R)-3beta-hydroxycholest-5-en-7-one-26-al + 2 H2O
Not balanced or not checked.

The same reaction in each source database:
- Rhea 47376: (25R)-3beta,26-dihydroxycholest-5-en-7-one + 2 reduced [adrenodoxin] + O2 + 2 H(+) = (25R)-3beta-hydroxycholest-5-en-7-one-26-al + 2 oxidized [adrenodoxin] + 2 H2O
